Caption: Model for CDT enhances radiosensitivity in PCa cells. Radiation-induced autophagy enhances radioresistance and leads to the activation of the survival pathway in DAB2IP-deficient PCa cells. A bacterial genotoxin CDT inhibits c-Myc and increase mTOR to impair autophagy induction, thereby rendering radioresistant PCa cells sensitive to radiation. This study elucidates the mechanisms by which CDT sensitizes radioresistance in PCa cells and provides a basis for its development as a target agent for the treatment of refractory PCa.
Paper: Cytolethal Distending Toxin Enhances Radiosensitivity in Prostate Cancer Cells by Regulating Autophagy. Hwai-Jeng Lin, et al. Front Cell Infect Microbiol. 2017;7:223. PMC5462984, F7
Pathway figure: Model for CDT enhances radiosensitivity in PCa cells
